FCER1A, Fc fragment of IgE, high affinity I, receptor for; alpha polypeptide (Macaca mulatta)
============================================================

Lipid-related gene in the LIPID MAPS Proteome Database (LMP014095). Gene ID 719324. UniProt F6YWM7.

Alternate names: Fc fragment of IgE, high affinity I, receptor for; alpha polypeptide;
Map Location: chromosome:1
KEGG pathways: Asthma; Fc epsilon RI signaling pathway
GO function: IgE receptor activity (IEA)
GO process: activation of JUN kinase activity (IEA); leukotriene biosynthetic process (IEA); positive regulation of calcium-mediated signaling (IEA); positive regulation of granulocyte macrophage colony-stimulating factor biosynthetic process (IEA); positive regulation of interleukin-3 biosynthetic process (IEA); positive regulation of mast cell degranulation (IEA); positive regulation of peptidyl-tyrosine phosphorylation (IEA); positive regulation of type I hypersensitivity (IEA); serotonin secretion (IEA)
GO component: external side of plasma membrane (IEA); integral component of plasma membrane (IEA)
Domains: Immunoglobulin subtype; Immunoglobulin subtype 2; Immunoglobulin-like domain; Immunoglobulin-like fold